Lipopolysaccharide Biosynthesis / Recycling in Escherichia coli IAI39
Subsystem of iECIAI39_1322, a genome-scale metabolic model of Escherichia coli IAI39. It holds 56 reactions and 43 genes.

- ATP [cytosol] + Core oligosaccharide lipid A [cytosol] + H2O [cytosol] → ADP [cytosol] + Core oligosaccharide lipid A [periplasm] + H+ [cytosol] + Phosphate [cytosol]. Core oligosaccharide lipid A transport via ABC system (periplasm), encoded by msbA [ECIAI39_2233]. MetaNetX MNXR96844.
- Core oligosaccharide lipid A + Undecaprenyl diphosphate → Core oligosaccharide lipid A diphosphate + Undecaprenyl phosphate in the periplasm. Lipid A core kinase (periplasm), encoded by yeiU [ECIAI39_2315]. MetaNetX MNXR96842.
- ATP [cytosol] + Core oligosaccharide lipid A diphosphate [periplasm] + H2O [cytosol] → ADP [cytosol] + Core oligosaccharide lipid A diphosphate [extracellular space] + H+ [cytosol] + Phosphate [cytosol]. Core oligosaccharide lipid A diphosphate transport via ABC system (periplasm to extracellular), encoded by lptA [ECIAI39_3695] and lptB [ECIAI39_3696] and yrbK [ECIAI39_3694] and yjgP [ECIAI39_4734] and yjgQ [ECIAI39_4735]. MetaNetX MNXR96843.
- Undecaprenyl phosphate [periplasm] → Undecaprenyl phosphate [cytosol]. Undecaprenyl phosphate transport (cytoplasm to periplasm), no gene assigned. MetaNetX MNXR105045.
- Undecaprenyl phosphate + Uridine 5''-diphospho-{beta}-4-deoxy-4-formamido-L-arabinose → Undecaprenyl phosphate-4-amino-4-formyl-L-arabinose + UDP in the cytosol. Undecaprenyl phosphate-L-Ara4FN transferase, encoded by yfbF [ECIAI39_2401]. MetaNetX MNXR105133.
- H2O + Undecaprenyl phosphate-4-amino-4-formyl-L-arabinose → Formate + Undecaprenyl phosphate-4-amino-4-deoxy-L-arabinose in the cytosol. Undecaprenyl phosphate-L-Ara4FN formylase, encoded by yfbH [ECIAI39_2403]. MetaNetX MNXR105132.
- Undecaprenyl phosphate-4-amino-4-deoxy-L-arabinose [cytosol] → Undecaprenyl phosphate-4-amino-4-deoxy-L-arabinose [periplasm]. Transport (cytoplasm to periplasm), encoded by yfbW [ECIAI39_2405] and yfbJ [ECIAI39_2406]. MetaNetX MNXR105114.
- Core oligosaccharide lipid A + Undecaprenyl phosphate-4-amino-4-deoxy-L-arabinose → 4-Amino-4-deoxy-L-arabinose modified core oligosaccharide lipid A + Undecaprenyl phosphate in the periplasm. 4-amino-4-deoxy-L-arabinotransferase (LPS lipid A modification, periplasmic face of membrane)), encoded by arnT [ECIAI39_2404]. MetaNetX MNXR100954.
- 4-Amino-4-deoxy-L-arabinose modified core oligosaccharide lipid A [periplasm] + ATP [cytosol] + H2O [cytosol] → 4-Amino-4-deoxy-L-arabinose modified core oligosaccharide lipid A [extracellular space] + ADP [cytosol] + H+ [cytosol] + Phosphate [cytosol]. Arabinose modified core oligosaccharide lipid A transport via ABC system (periplasm to extracellular), encoded by lptA [ECIAI39_3695] and lptB [ECIAI39_3696] and yrbK [ECIAI39_3694] and yjgP [ECIAI39_4734] and yjgQ [ECIAI39_4735]. MetaNetX MNXR95378.
- ATP [cytosol] + Core oligosaccharide lipid A [periplasm] + H2O [cytosol] → ADP [cytosol] + Core oligosaccharide lipid A [extracellular space] + H+ [cytosol] + Phosphate [cytosol]. Core oligosaccharide lipid A transport via ABC system (periplasm to extracellular), encoded by lptA [ECIAI39_3695] and lptB [ECIAI39_3696] and yrbK [ECIAI39_3694] and yjgP [ECIAI39_4734] and yjgQ [ECIAI39_4735]. MetaNetX MNXR96845.
- Core oligosaccharide lipid A + H+ + Hexadecanoate (n-C16:0) → H2O + Hepta-acylated core oligosaccharide lipid A (E. coli) in the extracellular space. Core oligosaccharide lipid A:hexadecanoate transferase (n-C16:0) (extracellular membrane), encoded by crcA [ECIAI39_0598]. MetaNetX MNXR101078.
- Inner core oligosaccharide lipid A (E coli) + UDPglucose → Glucosyl-inner core oligosaccharide lipid A + H+ + UDP in the cytosol. Glucosyltransferase I (LPS core synthesis), encoded by waaG [ECIAI39_4149]. MetaNetX MNXR143137.
- ATP [cytosol] + (enterobacterial common antigen)x4 core oligosaccharide lipid A [periplasm] + H2O [cytosol] → ADP [cytosol] + (enterobacterial common antigen)x4 core oligosaccharide lipid A [extracellular space] + H+ [cytosol] + Phosphate [cytosol]. Enterobacterial common antigen (x4) core oligosaccharide lipid A transport via ABC system (periplasm to extracellular), encoded by lptA [ECIAI39_3695] and lptB [ECIAI39_3696] and yrbK [ECIAI39_3694] and yjgP [ECIAI39_4734] and yjgQ [ECIAI39_4735]. MetaNetX MNXR97871.
- Undecaprenyl-diphospho N-acetylglucosamine-N-acetylmannosaminuronate-N-acetamido-4,6-dideoxy-D-galactose [cytosol] → Undecaprenyl-diphospho N-acetylglucosamine-N-acetylmannosaminuronate-N-acetamido-4,6-dideoxy-D-galactose [periplasm]. Enterobacterial common antigen transferase (flippase, cytoplasm to periplasm), encoded by wzxE [ECIAI39_2995]. MetaNetX MNXR97878.
- 2 Undecaprenyl-diphospho N-acetylglucosamine-N-acetylmannosaminuronate-N-acetamido-4,6-dideoxy-D-galactose → (enterobacterial common antigen)x2 undecaprenyl-diphosphate + H+ + Undecaprenyl diphosphate in the periplasm. Enterobacterial common antigen polymerase (periplasm), encoded by wzyE [ECIAI39_2993] and wzzE [ECIAI39_3002]. MetaNetX MNXR97874.
- (enterobacterial common antigen)x2 undecaprenyl-diphosphate + Undecaprenyl-diphospho N-acetylglucosamine-N-acetylmannosaminuronate-N-acetamido-4,6-dideoxy-D-galactose → (enterobacterial common antigen)x3 undecaprenyl-diphosphate + H+ + Undecaprenyl diphosphate in the periplasm. Enterobacterial common antigen polymerase (periplasm), encoded by wzyE [ECIAI39_2993] and wzzE [ECIAI39_3002]. MetaNetX MNXR142826.
- (enterobacterial common antigen)x3 undecaprenyl-diphosphate + Undecaprenyl-diphospho N-acetylglucosamine-N-acetylmannosaminuronate-N-acetamido-4,6-dideoxy-D-galactose → (enterobacterial common antigen)x4 undecaprenyl-diphosphate + H+ + Undecaprenyl diphosphate in the periplasm. Enterobacterial common antigen polymerase (periplasm), encoded by wzyE [ECIAI39_2993] and wzzE [ECIAI39_3002]. MetaNetX MNXR142827.
- ATP [cytosol] + H2O [cytosol] + KDO(2)-lipid IV(A) [periplasm] → ADP [cytosol] + H+ [cytosol] + KDO(2)-lipid IV(A) [extracellular space] + Phosphate [cytosol]. KDO(2)-lipid IV A transport via ABC system (periplasm to extracellular), encoded by lptA [ECIAI39_3695] and lptB [ECIAI39_3696] and yrbK [ECIAI39_3694] and yjgP [ECIAI39_4734] and yjgQ [ECIAI39_4735]. MetaNetX MNXR100900.
- D-Arabinose 5-phosphate + H2O + Phosphoenolpyruvate → 3-Deoxy-D-manno-octulosonate 8-phosphate + Phosphate in the cytosol. 3-deoxy -D-manno-octulosonic -acid 8-phosphate synthase (EC 2.5.1.55), encoded by kdsA [ECIAI39_1551]. Rhea 14054, 14053; KEGG R03254; MetaNetX MNXR141202.
- H2O + 3-Deoxy-D-manno-octulosonate 8-phosphate → 3-Deoxy-D-manno-2-octulosonate + Phosphate in the cytosol. 3-deoxy-manno-octulosonate-8-phosphatase (EC 3.1.3.45), encoded by kdsC [ECIAI39_3693]. Rhea 11501, 11503; MetaNetX MNXR141191.
- CTP + 3-Deoxy-D-manno-2-octulosonate → CMP-3-deoxy-D-manno-octulosonate + Diphosphate in the cytosol. 3-deoxy-manno-octulosonate cytidylyltransferase (EC 2.7.7.38), encoded by kdsB [ECIAI39_2229]. Rhea 23449, 23448; MetaNetX MNXR100932.
- CMP-3-deoxy-D-manno-octulosonate + 2,3,2'3'-Tetrakis(beta-hydroxymyristoyl)-D-glucosaminyl-1,6-beta-D-glucosamine 1,4'-bisphosphate → CMP + H+ + KDO-lipid IV(A) in the cytosol. 3-deoxy-D-manno-octulosonic acid transferase (EC 2.4.99.12), encoded by kdtA [ECIAI39_4151]. Rhea 28067, 28068; KEGG R04658; MetaNetX MNXR101683.
- CMP-3-deoxy-D-manno-octulosonate + KDO-lipid IV(A) → CMP + H+ + KDO(2)-lipid IV(A) in the cytosol. 3-deoxy-D-manno-octulosonic acid transferase (EC 2.4.99.13), encoded by kdtA [ECIAI39_4151]. Rhea 28063, 28062; KEGG R05074, R06285; MetaNetX MNXR101684.
- Dodecanoyl-ACP (n-C12:0ACP) + KDO(2)-lipid IV(A) → Acyl carrier protein + KDO(2)-lipid IV(A) with laurate in the cytosol. Endotoxin Synthesis (lauroyl transferase) (EC 2.3.1.241), encoded by lpxL [ECIAI39_2110]. MetaNetX MNXR97899.
- (R)-3-Hydroxytetradecanoyl-[acyl-carrier protein] + UDP-N-acetyl-D-glucosamine ⇌ Acyl carrier protein + UDP-3-O-(3-hydroxytetradecanoyl)-N-acetylglucosamine in the cytosol. UDP-N-acetylglucosamine acyltransferase (EC 2.3.1.129), encoded by acpP [ECIAI39_2067] and lpxA [ECIAI39_0184]. KEGG R04567; MetaNetX MNXR105028.
- H2O + UDP-3-O-(3-hydroxytetradecanoyl)-N-acetylglucosamine → Acetate + UDP-3-O-(3-hydroxytetradecanoyl)-D-glucosamine in the cytosol. UDP-3-O-acetylglucosamine deacetylase (EC 3.5.1.108), encoded by lpxC [ECIAI39_0099]. Rhea 25212, 25209; KEGG R04587; MetaNetX MNXR105110.
- (R)-3-Hydroxytetradecanoyl-[acyl-carrier protein] + UDP-3-O-(3-hydroxytetradecanoyl)-D-glucosamine → Acyl carrier protein + H+ + UDP-2,3-bis(3-hydroxytetradecanoyl)glucosamine in the cytosol. UDP-3-O-(3-hydroxymyristoyl)glucosamine acyltransferase (EC 2.3.1.191), encoded by lpxD [ECIAI39_0182]. KEGG R04550; MetaNetX MNXR105007.
- 2,3-Bis(3-hydroxytetradecanoyl)-beta-D-glucosaminyl 1-phosphate + UDP-2,3-bis(3-hydroxytetradecanoyl)glucosamine → H+ + Lipid A Disaccharide + UDP in the cytosol. Lipid A disaccaride synthase (EC 2.4.1.182), encoded by lpxB [ECIAI39_0185]. Rhea 22668, 22669; KEGG R04606; MetaNetX MNXR101119.
- ATP + Lipid A Disaccharide → ADP + H+ + 2,3,2'3'-Tetrakis(beta-hydroxymyristoyl)-D-glucosaminyl-1,6-beta-D-glucosamine 1,4'-bisphosphate in the cytosol. Tetraacyldisaccharide 4'kinase (EC 2.7.1.130), encoded by lpxK [ECIAI39_2232]. Rhea 20702, 20701; KEGG R04657; MetaNetX MNXR104762.
- H2O + UDP-2,3-bis(3-hydroxytetradecanoyl)glucosamine → 2 H+ + 2,3-Bis(3-hydroxytetradecanoyl)-beta-D-glucosaminyl 1-phosphate + UMP in the cytosol. UDP-sugar hydrolase (EC 3.6.1.54), encoded by lpxH [ECIAI39_0487]. Rhea 25216, 25215; KEGG R04549; MetaNetX MNXR105170.
- KDO(2)-lipid IV(A) with laurate + Myristoyl-ACP (n-C14:0ACP) → Acyl carrier protein + KDO(2)-lipid (A) in the cytosol. Endotoxin Synthesis (myristoyl transferase) (EC 2.3.1.243), encoded by lpxM [ECIAI39_1194]. MetaNetX MNXR97901.
- ADP-L-glycero-D-manno-heptose + KDO(2)-lipid (A) → ADP + H+ + Heptosyl-kdo2-lipidA in the cytosol. Heptosyltransferase I (LPS core synthesis) (EC 2.4), encoded by waaC [ECIAI39_4141]. Rhea 28404, 28405; MetaNetX MNXR100602.
- ADP-L-glycero-D-manno-heptose + Heptosyl-kdo2-lipidA → ADP + H+ + Heptosyl-heptosyl-kdo2-lipidA in the cytosol. Heptosyltransferase II (LPS core synthesis) (EC 2), encoded by waaF [ECIAI39_4140]. Rhea 28539, 28540; MetaNetX MNXR100604.
- ATP + Heptosyl-heptosyl-kdo2-lipidA → ADP + H+ + Phospho-heptosyl-heptosyl-kdo2-lipidA in the cytosol. LPS heptose kinase I (LPS core synthesis), encoded by waaP [ECIAI39_4148]. MetaNetX MNXR138511.
- ADP-L-glycero-D-manno-heptose + Phospho-heptosyl-heptosyl-kdo2-lipidA → ADP + H+ + Heptosyl-phospho-heptosyl-heptosyl-kdo2-lipidA in the cytosol. Heptosyltransferase III (LPS core synthesis), encoded by waaQ [ECIAI39_4150]. MetaNetX MNXR100606.
- ATP [cytosol] + H2O [cytosol] + KDO(2)-lipid (A) [cytosol] → ADP [cytosol] + H+ [cytosol] + KDO(2)-lipid (A) [periplasm] + Phosphate [cytosol]. Lipid A transport via ABC system (periplasm), encoded by msbA [ECIAI39_2233]. Rhea 35251, 35254; MetaNetX MNXR101082.
- ATP [cytosol] + H2O [cytosol] + KDO(2)-lipid (A) [periplasm] → ADP [cytosol] + H+ [cytosol] + KDO(2)-lipid (A) [extracellular space] + Phosphate [cytosol]. Lipid A transport via ABC system (periplasm to extracellular), encoded by lptA [ECIAI39_3695] and lptB [ECIAI39_3696] and yrbK [ECIAI39_3694] and yjgP [ECIAI39_4734] and yjgQ [ECIAI39_4735]. MetaNetX MNXR101083.
- H+ + Hexadecanoate (n-C16:0) + KDO(2)-lipid (A) → H2O + Hepta-acylated KDO(2)-lipid (A) in the extracellular space. Lipid A:hexadecanoate transferase (n-C16:0) (extracellular membrane), encoded by crcA [ECIAI39_0598]. MetaNetX MNXR101079.
- KDO(2)-lipid (A) + Phosphatidylethanolamine (dihexadec-9enoyl, n-C16:1) → 1,2-Diacyl-sn-glycerol (dihexadec-9-enoyl, n-C16:1) + Phosphoethanolamine KDO(2)-lipid (A) in the periplasm. Phosphoethanolamine transferase (c-C16:1), encoded by eptB [ECIAI39_4054]. MetaNetX MNXR102499.
- ATP [cytosol] + Phosphoethanolamine KDO(2)-lipid (A) [periplasm] + H2O [cytosol] → ADP [cytosol] + Phosphoethanolamine KDO(2)-lipid (A) [extracellular space] + H+ [cytosol] + Phosphate [cytosol]. Phosphoethanolamine lipid A transport via ABC system (periplasm to extracellular), encoded by lptA [ECIAI39_3695] and lptB [ECIAI39_3696] and yrbK [ECIAI39_3694] and yjgP [ECIAI39_4734] and yjgQ [ECIAI39_4735]. MetaNetX MNXR97922.
- KDO(2)-lipid (A) + Phosphatidylethanolamine (dioctadec-11-enoyl, n-C18:1) → 1,2-Diacyl-sn-glycerol (dioctadec-11-enoyl, n-C18:1) + Phosphoethanolamine KDO(2)-lipid (A) in the periplasm. Phosphoethanolamine transferase (c-C16:1), encoded by eptB [ECIAI39_4054]. MetaNetX MNXR102500.
- Cis-hexadec-9-enoyl-[acyl-carrier protein] (n-C16:1) + KDO(2)-lipid IV(A) → Acyl carrier protein + KDO(2)-lipid IV(A) with palmitoleoyl in the cytosol. Endotoxin Synthesis (palmitoleoyl ACP), encoded by ddg [ECIAI39_2522]. MetaNetX MNXR97903.
- KDO(2)-lipid IV(A) with palmitoleoyl + Myristoyl-ACP (n-C14:0ACP) → Acyl carrier protein + Cold adapted KDO(2)-lipid (A) in the cytosol. Endotoxin Synthesis (myristoyl transferase), encoded by lpxM [ECIAI39_1194]. MetaNetX MNXR97904.
- ATP [cytosol] + H2O [cytosol] + Cold adapted KDO(2)-lipid (A) [cytosol] → ADP [cytosol] + H+ [cytosol] + Cold adapted KDO(2)-lipid (A) [periplasm] + Phosphate [cytosol]. Lipid (cold) A transport via ABC system (periplasm), encoded by msbA [ECIAI39_2233]. MetaNetX MNXR101077.
- ATP [cytosol] + H2O [cytosol] + Cold adapted KDO(2)-lipid (A) [periplasm] → ADP [cytosol] + H+ [cytosol] + Cold adapted KDO(2)-lipid (A) [extracellular space] + Phosphate [cytosol]. Cold lipid A transport via ABC system (periplasm to extracellular), encoded by lptA [ECIAI39_3695] and lptB [ECIAI39_3696] and yrbK [ECIAI39_3694] and yjgP [ECIAI39_4734] and yjgQ [ECIAI39_4735]. MetaNetX MNXR96766.
- ATP [cytosol] + H2O [cytosol] + (O16 antigen)x4 core oligosaccharide lipid A [periplasm] → ADP [cytosol] + H+ [cytosol] + (O16 antigen)x4 core oligosaccharide lipid A [extracellular space] + Phosphate [cytosol]. O16 antigen (x4) core oligosaccharide lipid A transport via ABC system (periplasm to extracellular), encoded by lptA [ECIAI39_3695] and lptB [ECIAI39_3696] and yrbK [ECIAI39_3694] and yjgP [ECIAI39_4734] and yjgQ [ECIAI39_4735]. MetaNetX MNXR102075.
- Acetyl-CoA + Rhamanosyl-N-acetylglucosamyl-undecaprenyl diphosphate → O-acetyl-rhamanosyl-N-acetylglucosamyl-undecaprenyl diphosphate + Coenzyme A in the cytosol. Rhamanosyl-N-acetylglucosamyl-undecaprenyl diphosphate O-acetyltransferase (LPS O16 antigen biosynthesis), encoded by wbbJ. MetaNetX MNXR102081.
- Galactofuranosyl-glucosyl-O-acetyl-rhamanosyl-N-acetylglucosamyl-undecaprenyl diphosphate + UDPglucose → H+ + O16 antigen undecaprenyl diphosphate + UDP in the cytosol. Glucosyltransferase II (LPS O16 antigen biosynthesis), no gene assigned. MetaNetX MNXR143259.
- Sedoheptulose 7-phosphate → D-Glycero-D-manno-heptose 7-phosphate in the cytosol. Sedoheptulose 7-phosphate isomerase (EC 5.3.1.28), encoded by lpcA [ECIAI39_0430]. KEGG R05645, R09768; MetaNetX MNXR139387.
- ATP + D-Glycero-D-manno-heptose 7-phosphate → ADP + D-Glycero-D-manno-heptose 1,7-bisphosphate + H+ in the cytosol. D-glycero-D-manno-heptose 7-phosphate kinase, encoded by rfaE [ECIAI39_3548]. MetaNetX MNXR143147.
- D-Glycero-D-manno-heptose 1,7-bisphosphate + H2O → D-Glycero-D-manno-heptose 1-phosphate + Phosphate in the cytosol. D-glycero-D-manno-heptose 1,7-bisphosphate phosphatase, encoded by gmhB [ECIAI39_0443]. MetaNetX MNXR100380.
- ATP + D-Glycero-D-manno-heptose 1-phosphate + H+ → ADP-D-glycero-D-manno-heptose + Diphosphate in the cytosol. D-glycero-D-manno-hepose 1-phosphate adenyltransferase (EC 2.7.7.70), encoded by rfaE [ECIAI39_3548]. Rhea 27468, 27466; KEGG R05644; MetaNetX MNXR100378.
- ADP-D-glycero-D-manno-heptose → ADP-L-glycero-D-manno-heptose in the cytosol. ADP-D-glycero-D-manno-heptose epimerase (EC 5.1.3.20), encoded by waaD [ECIAI39_4139]. Rhea 17579, 17578; KEGG R05176; MetaNetX MNXR95551.
- Nicotinamide adenine dinucleotide + UDP-D-glucuronate → CO2 + Nicotinamide adenine dinucleotide - reduced + UDP-4-keto-pyranose in the cytosol. UDP-glucuronate C-4'' decarboxylase (EC 1.1.1.305), encoded by yfbG [ECIAI39_2402]. Rhea 24703, 24705; KEGG R07658; MetaNetX MNXR105064.
- L-Glutamate + UDP-4-keto-pyranose ⇌ 2-Oxoglutarate + Uridine 5''-diphospho-{beta}-4-deoxy-4-amino-L-arabinose in the cytosol. UDP-4''-ketopentose:UDP-4-amino-4-deoxy-L-arabinose aminotransferase (EC 2.6.1.87), encoded by yfbE [ECIAI39_2400]. Rhea 24712, 24710; KEGG R07659; MetaNetX MNXR105074.
- 10-Formyltetrahydrofolate + Uridine 5''-diphospho-{beta}-4-deoxy-4-amino-L-arabinose → H+ + 5,6,7,8-Tetrahydrofolate + Uridine 5''-diphospho-{beta}-4-deoxy-4-formamido-L-arabinose in the cytosol. UDP-L-Ara4N formyltransferase (EC 2.1.2.13), encoded by yfbG [ECIAI39_2402]. Rhea 24708, 24706; KEGG R07660; MetaNetX MNXR105113.

Genes: lptA, lptB, yrbK, yjgP, yjgQ, waaD, yeiU, msbA, waaG, gmhB, rfaE, wzyE, wzzE, wzxE, waaP, waaC, waaF, waaQ, kdsB, kdsC, kdsA, arnT, lpxL, lpxM, crcA, ddg, lpxB, kdtA, wbbJ, eptB, lpcA, lpxK, yfbH, yfbF, lpxH, lpxD, acpP, lpxA, yfbG, yfbE, lpxC, yfbW, yfbJ